One subsystem of iJB785, a genome-scale metabolic model of Synechococcus elongatus PCC 7942: 16 reactions and 17 genes.

1. Malonyl-CoA methyltransferase
   S-Adenosyl-L-methionine + Malonyl CoA → S-Adenosyl-L-homocysteine + Malonyl-CoA methyl ester  (cytosol)
   Genes: SYNPCC7942_RS00150

2. 3-Oxo-glutaryl-[ACP] methyl ester synthase
   H+ + Malonyl-[acyl-carrier protein] + Malonyl-CoA methyl ester → CO2 + CoA + 3-Oxo-glutaryl-[acyl-carrier protein] methyl ester  (cytosol)
   Genes: SYNPCC7942_RS02730

3. 3-Oxo-glutaryl-[ACP] methyl ester reductase
   H+ + NADPH + 3-Oxo-glutaryl-[acyl-carrier protein] methyl ester → 3-Hydroxyglutaryl-[acyl-carrier protein] methyl ester + NADP+  (cytosol)
   Genes: SYNPCC7942_RS03505

4. 3-Oxo-glutaryl-[ACP] methyl ester dehydratase, EC 4.2.1.59
   3-Hydroxyglutaryl-[acyl-carrier protein] methyl ester → Enoylglutaryl-[acyl-carrier protein] methyl ester + H2O  (cytosol)
   Genes: SYNPCC7942_RS04785

5. Enoylglutaryl-[ACP] methyl ester reductase, EC 1.3.1.10
   Enoylglutaryl-[acyl-carrier protein] methyl ester + H+ + NADPH → Glutaryl-[acyl-carrier protein] methyl ester + NADP+  (cytosol)
   Genes: SYNPCC7942_RS00640

6. 3-Oxo-pimeloyl-[ACP] methyl ester synthase
   Glutaryl-[acyl-carrier protein] methyl ester + H+ + Malonyl-[acyl-carrier protein] → Acyl carrier protein + CO2 + 3-Oxo-pimeloyl-[acyl-carrier protein] methyl ester  (cytosol)
   Genes: SYNPCC7942_RS02730

7. 8-amino-7-oxononanoate synthase, EC 2.3.1.47
   L-Alanine + Pimeloyl-[acyl-carrier protein] ⇌ 8-Amino-7-oxononanoate + Acyl carrier protein + CO2  (cytosol)
   Genes: SYNPCC7942_RS00140

8. Adenosylmethionine-8-amino-7-oxononanoate transaminase, EC 2.6.1.62
   8-Amino-7-oxononanoate + S-Adenosyl-L-methionine ⇌ S-Adenosyl-4-methylthio-2-oxobutanoate + 7,8-Diaminononanoate  (cytosol)
   Genes: SYNPCC7942_RS00160

9. Dethiobiotin synthase, EC 6.3.3.3
   ATP + CO2 + 7,8-Diaminononanoate → ADP + Dethiobiotin + 3 H+ + Phosphate  (cytosol)
   Genes: SYNPCC7942_RS00155

10. Biotin synthase
   S-Adenosyl-L-methionine + L-Cysteine + Dethiobiotin → L-Alanine + Biotin + 5'-Deoxyadenosine + H+ + L-Methionine  (cytosol)
   Genes: SYNPCC7942_RS02140 and SYNPCC7942_RS02300 and SYNPCC7942_RS08825 and SYNPCC7942_RS08830 and SYNPCC7942_RS08835 and SYNPCC7942_RS08840 and SYNPCC7942_RS08845

11. Biotin acetyl CoA carboxylase ligase, EC 6.3.4.10, 6.2.1.11, 6.3.4.15, 6.3.4.11, 6.3.4.9
   ATP + Biotin + H+ → Biotinyl 5 AMP + Diphosphate  (cytosol)
   Genes: SYNPCC7942_RS01760

12. Holocarboxylase synthestase (biotin protein ligase)
   Apo-carboxylase + Biotinyl 5 AMP → AMP + Holo-[carboxylase] + H+  (cytosol)
   Genes: SYNPCC7942_RS01760

13. 3-Oxo-pimeloyl-[ACP] methyl ester reductase
   H+ + NADPH + 3-Oxo-pimeloyl-[acyl-carrier protein] methyl ester → 3-Hydroxypimeloyl-[acyl-carrier protein] methyl ester + NADP+  (cytosol)
   Genes: SYNPCC7942_RS03505

14. 3-Oxo-pimeloyl-[ACP] methyl ester dehydratase, EC 4.2.1.59
   3-Hydroxypimeloyl-[acyl-carrier protein] methyl ester → Enoylpimeloyl-[acyl-carrier protein] methyl ester + H2O  (cytosol)
   Genes: SYNPCC7942_RS04785

15. Enoylpimeloyl-[ACP] methyl ester reductase, EC 1.3.1.10
   Enoylpimeloyl-[acyl-carrier protein] methyl ester + H+ + NADPH → NADP+ + Pimeloyl-[acyl-carrier protein] methyl ester  (cytosol)
   Genes: SYNPCC7942_RS00640

16. Pimeloyl-[ACP] methyl ester esterase, EC 3.1.1.85
   H2O + Pimeloyl-[acyl-carrier protein] methyl ester → Methanol + Pimeloyl-[acyl-carrier protein]  (cytosol)
   Genes: SYNPCC7942_RS00145

Subsystem: Cofactor biosynthesis: Biotin biosynthesis